Text mining of the figure suggests these Homo sapiens genes: ENTPD1, NT5E, PANX1, CA2, WDTC1, MFAP1

Caption: Panx1 and ATP play central roles in the inflammatory pathway. During injury, activation of Panx1 channel causes efflux of extracellular ATP, which activates the purinergic P2X and P2Y signaling pathway and initiates inflammation. Extracellular ATP can also be cleaved by CD39 to from ADP, AMP, which is then converted into adenosine by CD73. Adenosine binds with to A2A adenosine receptors that leads to an anti-inflammatory effect. Cytoplasmic calcium influx due to purinergic signaling can alter mitochondrial function. Intracellular ATP is necessary for maintenance of mitochondrial function, autophagy and cell survival. Activation of Panx1 channel causes reduced intracellular ATP pool which negatively affects cell survival. Panx1 channel in endoplasmic reticulum acts as leaky calcium channel and aids in intracellular calcium influx.
Paper: PANNEXINS IN ACUTE KIDNEY INJURY. Nabin Poudel, et al. Nephron. ;143(3):158-161. PMC6821569, F1
Pathway figure: PANNEXINS IN ACUTE KIDNEY INJURY
